Pathway: gibberellin biosynthesis
Organism: Fusarium fujikuroi (Bakanae and foot rot disease fungus) (Gibberella fujikuroi)

Class: Plant hormone biosynthesis

Member: Ent-kaurene oxidase, gene CYP503A1, UniProt O94142, EC 1.14.14.86
  ent-kaur-16-ene + 3 reduced [NADPH--hemoprotein reductase] + 3 O2 => ent-kaur-16-en-19-oate + 3 oxidized [NADPH--hemoprotein reductase] + 4 H2O + 4 H(+) [RHEA:32323]
  ent-kaur-16-ene + reduced [NADPH--hemoprotein reductase] + O2 => ent-kaur-16-en-19-ol + oxidized [NADPH--hemoprotein reductase] + H2O + H(+) [RHEA:13045]
  ent-kaur-16-en-19-ol + reduced [NADPH--hemoprotein reductase] + O2 => ent-kaur-16-en-19-al + oxidized [NADPH--hemoprotein reductase] + 2 H2O + H(+) [RHEA:21304]
  ent-kaur-16-en-19-al + reduced [NADPH--hemoprotein reductase] + O2 => ent-kaur-16-en-19-oate + oxidized [NADPH--hemoprotein reductase] + H2O + 2 H(+) [RHEA:10928]
  Cofactors: heme
  Location: Membrane; Single-pass membrane protein
  Function: Catalyzes three successive oxidations of the 4-methyl group of ent-kaurene giving kaurenoic acid, a key step in gibberellin (GA) biosynthesis.
Member: Ent-kaur-16-ene synthase, gene cps, UniProt Q9UVY5, EC 4.2.3.19, 5.5.1.13
  ent-copalyl diphosphate = ent-kaur-16-ene + diphosphate [RHEA:22220]
  (2E,6E,10E)-geranylgeranyl diphosphate = ent-copalyl diphosphate [RHEA:14841]
  Cofactors: Mg(2+)
  Function: Catalyzes the conversion of geranylgeranyl diphosphate to the gibberellin precursor ent-kaurene diphosphate in a two step process.
